Transfer of a carbamoyl group: reactions of human microbiome metabolites

Source: MiMeDB, the Microbial Metabolites Database

Reactions (main precursor => main product):
L-Aspartic acid => N-carbamoyl-L-aspartate; enzyme: Aspartate carbamoyltransferase catalytic subunit; found in 1 microbe, among them Escherichia coli; source PathBank
Ornithine => Citrulline; enzyme: Ornithine carbamoyltransferase subunit I; found in 1 microbe, among them Escherichia coli; source PathBank
Carbamoylphosphate => Hydrogen Ion; enzyme: Probable carbamoyltransferase HypF; found in 8 microbes, among them Methanocaldococcus jannaschii, Ralstonia eutropha, Rhizobium leguminosarum, Escherichia coli, Azotobacter vinelandii, Rhodobacter capsulatus, Azotobacter chroococcum, Synechocystis sp. PCC 6803; source RHEA